WP 744
Homo sapiens, Comparative Toxicogenomics Database, MeSH C451735

WP 744 results in decreased expression of protein:
- BCL2L1, BCL2L2, CCND1, NFKBIA (PMID 15555623)

WP 744 results in increased cleavage of protein:
- CASP3, CASP9, PARP1 (PMID 15555623)

WP 744 results in increased expression of protein:
- CDKN1A, TP53 (PMID 15555623)

WP 744 results in increased phosphorylation of protein:
- NFKB1, RELA (PMID 15555623)

WP 744 affects the localization of protein:
- AIFM1 (PMID 15555623)

Interactions in context:
- WP 744 results in increased activity of [NFKB1 protein binds to RELA protein] (PMID 15555623)
